An enzyme

Reaction:
  D-glycero-alpha-D-manno-heptose 7-phosphate + ATP = D-glycero-alpha-D-manno-heptose 1,7-bisphosphate + ADP

Reactions in KEGG:
  D-glycero-alpha-D-manno-Heptose 7-phosphate + ATP <=> D-glycero-alpha-D-manno-Heptose 1,7-bisphosphate + ADP (R09770)

Substrates:
  D-glycero-alpha-D-manno-heptose 7-phosphate; ATP

Products:
  D-glycero-alpha-D-manno-heptose 1,7-bisphosphate; ADP

Pathways:
  O-Antigen nucleotide sugar biosynthesis (map00541)
  Metabolic pathways (map01100)

Name of this enzyme: D-glycero-alpha-D-manno-heptose-7-phosphate kinase
EC 2.7.1.168
Class: Transferases > Transferring phosphorus-containing groups > Phosphotransferases with an alcohol group as acceptor
Systematic name: ATP:D-glycero-alpha-D-manno-heptose 7-phosphate 1-phosphotransferase
Also called: D-alpha-D-heptose-7-phosphate kinase; hdda (gene name)

Comment:
  The enzyme is involved in biosynthesis of GDP-D-glycero-alpha-D-manno-heptose, which is required for assembly of S-layer glycoprotein in Gram-positive bacteria. The enzyme is specific for the alpha-anomer.

Orthologs:
  D-glycero-alpha-D-manno-heptose-7-phosphate kinase (hddA, K07031)

History:
  EC 2.7.1.168 created 2010

References:
  Kneidinger B et al. Biosynthesis of nucleotide-activated D-glycero-D-manno-heptose. J Biol Chem 276:20935-44 (2001) PMID:11279237
  Valvano MA et al. Novel pathways for biosynthesis of nucleotide-activated glycero-manno-heptose precursors of bacterial glycoproteins and cell surface polysaccharides. Microbiology 148:1979-89 (2002) PMID:12101286
